Benzo(a)pyrene
Chelon labrosus, Comparative Toxicogenomics Database, MeSH D001564

Benzo(a)pyrene results in increased expression of mRNA:
- AOX1, CAT, CYP1A, EHHADH (PMID 20045488)
